Relations of Homo sapiens OR52E5 in Comparative Toxicogenomics Database, through Pathway Commons
Gene-to-gene relations here were derived automatically, often by joining two papers through a shared chemical. They need not mean that one gene acts on the other.

OR52E5 is affected by CGP 52608 [PMID 28238834].
OR52E5 is in a complex with RORA.